Organism: Saccharomyces cerevisiae (strain Lalvin EC1118 / Prise de mousse) (Baker's yeast)

Sub-pathway: chorismate from D-erythrose 4-phosphate and phosphoenolpyruvate
Step 2 of 7: Pentafunctional AROM polypeptide, gene ARO1, UniProt C8Z543, EC 4.2.3.4, 2.5.1.19, 2.7.1.71, 4.2.1.10, 1.1.1.25
  7-phospho-2-dehydro-3-deoxy-D-arabino-heptonate = 3-dehydroquinate + phosphate [RHEA:21968]
  3-dehydroquinate = 3-dehydroshikimate + H2O [RHEA:21096]
  shikimate + NADP(+) = 3-dehydroshikimate + NADPH + H(+) [RHEA:17737]
  shikimate + ATP = 3-phosphoshikimate + ADP + H(+) [RHEA:13121]
  3-phosphoshikimate + phosphoenolpyruvate = 5-O-(1-carboxyvinyl)-3-phosphoshikimate + phosphate [RHEA:21256]
  Cofactors: Zn(2+)
  Location: Cytoplasm
  Function: The AROM polypeptide catalyzes 5 consecutive enzymatic reactions in prechorismate polyaromatic amino acid biosynthesis.
  Evidence for the pathway: by sequence model
Step 3 of 7: Pentafunctional AROM polypeptide, gene ARO1, UniProt C8Z543, EC 4.2.3.4, 2.5.1.19, 2.7.1.71, 4.2.1.10, 1.1.1.25
  7-phospho-2-dehydro-3-deoxy-D-arabino-heptonate = 3-dehydroquinate + phosphate [RHEA:21968]
  3-dehydroquinate = 3-dehydroshikimate + H2O [RHEA:21096]
  shikimate + NADP(+) = 3-dehydroshikimate + NADPH + H(+) [RHEA:17737]
  shikimate + ATP = 3-phosphoshikimate + ADP + H(+) [RHEA:13121]
  3-phosphoshikimate + phosphoenolpyruvate = 5-O-(1-carboxyvinyl)-3-phosphoshikimate + phosphate [RHEA:21256]
  Cofactors: Zn(2+)
  Location: Cytoplasm
  Evidence for the pathway: by sequence model
Step 4 of 7: Pentafunctional AROM polypeptide, gene ARO1, UniProt C8Z543, EC 4.2.3.4, 2.5.1.19, 2.7.1.71, 4.2.1.10, 1.1.1.25
  7-phospho-2-dehydro-3-deoxy-D-arabino-heptonate = 3-dehydroquinate + phosphate [RHEA:21968]
  3-dehydroquinate = 3-dehydroshikimate + H2O [RHEA:21096]
  shikimate + NADP(+) = 3-dehydroshikimate + NADPH + H(+) [RHEA:17737]
  shikimate + ATP = 3-phosphoshikimate + ADP + H(+) [RHEA:13121]
  3-phosphoshikimate + phosphoenolpyruvate = 5-O-(1-carboxyvinyl)-3-phosphoshikimate + phosphate [RHEA:21256]
  Cofactors: Zn(2+)
  Location: Cytoplasm
  Function: The AROM polypeptide catalyzes 5 consecutive enzymatic reactions in prechorismate polyaromatic amino acid biosynthesis.
  Evidence for the pathway: by sequence model
Step 5 of 7: Pentafunctional AROM polypeptide, gene ARO1, UniProt C8Z543, EC 4.2.3.4, 2.5.1.19, 2.7.1.71, 4.2.1.10, 1.1.1.25
  7-phospho-2-dehydro-3-deoxy-D-arabino-heptonate = 3-dehydroquinate + phosphate [RHEA:21968]
  3-dehydroquinate = 3-dehydroshikimate + H2O [RHEA:21096]
  shikimate + NADP(+) = 3-dehydroshikimate + NADPH + H(+) [RHEA:17737]
  shikimate + ATP = 3-phosphoshikimate + ADP + H(+) [RHEA:13121]
  3-phosphoshikimate + phosphoenolpyruvate = 5-O-(1-carboxyvinyl)-3-phosphoshikimate + phosphate [RHEA:21256]
  Cofactors: Zn(2+)
  Location: Cytoplasm
  Evidence for the pathway: by sequence model
Step 6 of 7: Pentafunctional AROM polypeptide, gene ARO1, UniProt C8Z543, EC 4.2.3.4, 2.5.1.19, 2.7.1.71, 4.2.1.10, 1.1.1.25
  7-phospho-2-dehydro-3-deoxy-D-arabino-heptonate = 3-dehydroquinate + phosphate [RHEA:21968]
  3-dehydroquinate = 3-dehydroshikimate + H2O [RHEA:21096]
  shikimate + NADP(+) = 3-dehydroshikimate + NADPH + H(+) [RHEA:17737]
  shikimate + ATP = 3-phosphoshikimate + ADP + H(+) [RHEA:13121]
  3-phosphoshikimate + phosphoenolpyruvate = 5-O-(1-carboxyvinyl)-3-phosphoshikimate + phosphate [RHEA:21256]
  Cofactors: Zn(2+)
  Location: Cytoplasm
  Function: The AROM polypeptide catalyzes 5 consecutive enzymatic reactions in prechorismate polyaromatic amino acid biosynthesis.
  Evidence for the pathway: by sequence model

Pathway: chorismate biosynthesis (metabolic intermediate biosynthesis) in Saccharomyces cerevisiae (strain Lalvin EC1118 / Prise de mousse) (Baker's yeast).
